EC 3.1.1.49, sinapine esterase (SABIO-RK enzyme)
Other names: sinapoylcholine sinapohydrolase; aromatic choline esterase
Class: Hydrolases > Acting on ester bonds > Carboxylic ester hydrolases

Reactions measured:
- H2O + Sinapoylcholine <-> Choline + Sinapate
- H2O + Cinnamoylcholine <-> Choline + Cinnamic acid
- H2O + 3-Phenylpropionylcholine <-> Choline + Phenylpropanoate